SynGO synapse annotation of Cadps
Organism: Rattus norvegicus
Type: Gene Ontology causal activity model
Rationale: CAPS associates with synaptic DCVs. Fig.4 Immunogold labelling of lysed synapsosomes.The CAPS polyclonal antibodies used were generated either against a baculovirus-encoded rat CAPS protein (Ann et al. 1997) or against E. coli-expressed Drosophila CAPS fusion proteins (B. Berwin, unpublished data) and were affinity purified by the method of Olmsted 1981. Control studies conducted by immunofluorescence demonstrated that immunostaining was reduced to background in the presence of an E. coli-produced recombinant CAPS protein (J. Wassenberg, personal communication). In the immunogold procedure, gold-conjugated secondary reagents were used at a dilution where no labeling was observed in the absence of primary antibody. Fig.5 DCV and synaptic vesicle (SV) fractions from rat brain homogenates were prepared and tested by Western Blot using CAPS polyclonal antibodies (no KO control). Fig 5A demonstrates an enrichment of CAPS in the LDCV pool in comparison to the SV pool. Fig 5B and C: CAPS cosediments with DCVs, but not SVs using a sucrose gradient. Fig. 5D: Treatment of DCV fraction with proteases cleaves VAMP2 and CAPS, but not a DCV content marker, indicating that CAPS is an extrinsic component of neuronal DCVs. 31/5/52017 Pim - I agree with the plasma membrane localization not being annotated becase these experiments do not distinguis pre- form post-synaptic localization.. Experimental description: Briefly, rat brains were homogenized in 0.32 M sucrose...

Annotated activities:
1. activity of Cadps [PMID 9697858]
   occurs in: extrinsic component of neuronal dense core vesicle membrane (part of brain) [PMID 9697858]

Gene products: Cadps